Pathway figure: Differentially expressed mRNA of the ceRNA network was significantly enriched, to create a meaningful MAPK and FoxO signaling pathway map
Paper: Differential expression and bioinformatic analysis of circRNA in nonalcoholic steatohepatitis cirrhosis. Yuexin Fan, et al. Int J Clin Exp Pathol. 2020;13(11):2820-2830. PMC7716119, F4
Candidate Homo sapiens genes, from OCR of the figure and alias matching: DAO, MPI, ELK1, BTK, MIP, LAP, DAXX, FAS, MAX, CD14, TAB2, ECSIT, NLK, SMAD4, CYC1, SKP2, MDM2, BNIP3, IGF1, PTEN, INS, INSR, ATM, IL6, CDK2, STAT3, KLF2, EGF
